Text mining of the figure suggests these Homo sapiens genes: TLR2, RELA, SIRT1, SUV39H1, SIRT6, TLR4

Caption: Anti-inflammatory effects of SIRT in IVDD.SIRT1 and SIRT6 mainly exert anti-inflammatory effects in IVDD.SIRT1 and SIRT6 can inhibit the NF-κB signaling pathway as well as the release of inflammatory factors through various pathways to exert anti-inflammatory effects
Paper: Sirtuins in intervertebral disc degeneration: current understanding. Jianlin Shen, et al. Mol Med. 2024;30(NA). PMC10981339, F3
Pathway figure: Anti-inflammatory effects of SIRT in IVDD
